Organism: Arabidopsis thaliana
Source: PlantGSEA

Genes (67):
UGT85A3, AT4G22770, PERK9, AT1G49490, NGA2, BBX19, YSL3, BZIP61, AT2G42300, TRY, MYB3, MYB32, AT5G50010, COL9, COL5, TEM1, IAA7, AT3G19020, AT1G09250, MYB57, MYB54, AT3G43430, DREB19, BBX9, NAC025,
AT2G29660, LOG2, NAC041, MYB6, MYB109, TOC1, AT2G28200, BBX29, AT2G38330, Rap2.6L, AT3G57800, UPB1, HSFA8, HB-1, IAA19, PLIM2c, WRKY6, MYB108, HMG, IAA11, ATE2F2, NAC061, ZF2, AT3G49210, BBX27,
AT1G04500, NAC046, BEE2, ATL2, AT1G73760, NF-YB3, AT5G24580, YAB5, AT1G50670, NAC010, GT2, AT1G30795, LFY, AFO, AT1G64800, AT3G10470, ATL8

Late induced TFs in Jasmonate responsive transcription factors (Table S3 PubmedID:16805732)

Gene set: MANDAOKAR_JASMONATE_IATE_TFS_UP
In Arabidopsis, jasmonate is required for stamen and pollen maturation. Mutants deficient in jasmonate synthesis, such as opr3, are male-sterile but become fertile when jasmonate is applied to developing flower buds. We have used atH1 oligonucleotide arrays to follow gene expression in opr3 stamens for 22 h following jasmonate treatment. In these experiments, a total of 821 genes were specifically induced by jasmonate and 480 genes were repressed. Comparisons with Data from previous studies indicate that these genes constitute a stamen-specific jasmonate transcriptome, with a large proportion (70%) of the genes expressed in the sporophytic tissue but not in the pollen. Bioinformatics tools allowed us to associate many of the induced genes with metabolic pathways that are probably upregulated during jasmonate-induced maturation. Our pathway analysis led to the identification of specific genes within larger families of homologues that apparently encode stamen-specific isozymes. Extensive additional analysis of our Dataset identified 13 transcription factors that may be key regulators of the stamen maturation processes triggered by jasmonate. Two of these transcription factors, MYB21 and MYB24, are the only members of subgroup 19 of the R2R3 family of MYB proteins. A myb21 mutant obtained by reverse genetics exhibited shorter anther filaments, delayed anther dehiscence and greatly reduced male fertility. A myb24 mutant was phenotypically wild-type, but production of a myb21 myb24 double mutant indicated that introduction of the myb24 mutation exacerbated all three aspects of the myb21 phenotype. Exogenous jasmonate could not restore fertility to myb21 or myb21 myb24 mutant plants. Together with the Data from transcriptional profiling, these results indicate that MYB21 and MYB24 are induced by jasmonate and mediate important aspects of the jasmonate response during stamen development.
Authors: Liming Lai and Xijin Ge
Collection: Literature
